An enzyme

Reaction:
- barbiturate + H2O = 3-oxo-3-ureidopropanoate

Reactions in KEGG:
- 5-Methylbarbiturate + 2 H2O <=> Methylmalonate + Urea (R03870)
- 5-Methylbarbiturate + H2O <=> 3-Oxo-3-ureidoisobutyrate (R10777)
- Barbiturate + H2O <=> 3-Oxo-3-ureidopropanoate (R02139)

Substrates:
- barbiturate; H2O

Products:
- 3-oxo-3-ureidopropanoate

Pathways:
- Pyrimidine metabolism (map00240)
- Metabolic pathways (map01100)

This enzyme is barbiturase.
EC 3.5.2.1
Class: Hydrolases > Acting on carbon-nitrogen bonds, other than peptide bonds > In cyclic amides
Systematic name: barbiturate amidohydrolase (3-oxo-3-ureidopropanoate-forming)

Comment:
- Contains zinc and is specific for barbiturate as substrate [3]. Forms part of the oxidative pyrimidine-degrading pathway in some microorganisms, along with EC 1.17.99.4 (uracil/thymine dehydrogenase) and EC 3.5.1.95 (N-malonylurea hydrolase). It was previously thought that the end-products of the reaction were malonate and urea but this has since been disproved [2]. May be involved in the regulation of pyrimidine metabolism, along with EC 2.4.2.9, uracil phosphoribosyltransferase.

Orthologs:
- barbiturase (bar, K19794)

History:
- EC 3.5.2.1 created 1961, modified 2006

References:
- HAYAISHI O and KORNBERG A. Metabolism of cytosine, thymine, uracil, and barbituric acid by bacterial enzymes. J Biol Chem 197:717-32 (1952) PMID:12981104
- Soong CL et al. Novel amidohydrolytic reactions in oxidative pyrimidine metabolism: analysis of the barbiturase reaction and discovery of a novel enzyme, ureidomalonase. Biochem Biophys Res Commun 286:222-6 (2001) PMID:11485332
- Soong CL et al. Barbiturase, a novel zinc-containing amidohydrolase involved in oxidative pyrimidine metabolism. J Biol Chem 277:7051-8 (2002) PMID:11748240
